PTPRC (protein tyrosine phosphatase, receptor type, C)
Signalling relations curated in SPIKE. Organism: Homo sapiens.

Upstream: MYC inhibits (-) PTPRC by transcription regulation. MYC putative target genes [Zeller 2006, PMID 17093053]
Upstream: SPI1 regulates (effect not stated) PTPRC by transcription regulation [Anderson 2001, PMID 11114304]
Interacts with: FYN (IP) [PMID 16713569]; LYN [PMID 7525568]; WAS [PMID 19167335]; CBL [PMID 19167335]; PDK1 [PMID 19167335]; ERBB2 [PMID 19167335]; TNK2 [PMID 19167335]; PTPRC [PMID 15978577]; PTPRC [PMID 15978577]; LEPR [PMID 19167335]; SKAP1 [PMID 11909961]; CDH2 [PMID 19167335]; PKP4 [PMID 19167335]; EGFR [PMID 19167335]; DOK1 [PMID 19481264]; MAPK3 [PMID 19167335]; LCK (Y2H) [PMID 17145710]; CTNNB1 [PMID 19167335]; TPM3 [PMID 19167335]; RNF11 (Y2H) [PMID 15231748]; GRIN2B [PMID 19167335]; TEK [PMID 19167335]; TIE1 [PMID 19167335]; TEC [PMID 19167335]